Cadherin-6 (gene CDH6, UniProt Q3SWX5, BMDBP02820)

Organism: Bos taurus
Type: enzyme
General function: Involved in calcium ion binding
Specific function: Cadherins are calcium-dependent cell adhesion proteins. They preferentially interact with themselves in a homophilic manner in connecting cells; cadherins may thus contribute to the sorting of heterogeneous cell types (By similarity).

Associated metabolites
Calcium